Malate–aspartate shuttle for transporting reducing equivalents from cytosolic NADH into the mitochondrial matrix (after figure 18–25 of Lehninger's Principles of Biochemistry)
The malate–aspartate shuttle (Borst cycle): How it started and developed into a major metabolic pathway. Piet Borst. IUBMB Life. 2020 Nov;72(11):2241-2259. PMC7693074, F3

The malate–aspartate shuttle for transporting reducing equivalents from cytosolic NADH into the mitochondrial matrix (after figure 18–25 of Lehninger's Principles of Biochemistry)
